formimidoylaspartate deiminase
Rhea reaction RHEA:13661

Enzyme classification: EC 3.5.3.5, formimidoylaspartate deiminase
Equation: N-formimidoyl-L-aspartate + H2O = N-formyl-L-aspartate + NH4(+)
Participants:
- N-formimidoyl-L-aspartate [N-iminiumylmethyl-L-aspartate]: CHEBI:58748; formula C5H7N2O4, charge -1; SMILES [NH2+]=CN[C@@H](CC(=O)[O-])C(=O)[O-]
- H2O [water]: CHEBI:15377; formula H2O, charge 0; SMILES O
- N-formyl-L-aspartate [N-formyl-L-aspartate(2−)]: CHEBI:16923; formula C5H5NO5, charge -2; SMILES O=CN[C@@H](CC(=O)[O-])C(=O)[O-]
- NH4(+) [ammonium]: CHEBI:28938; formula H4N, charge 1; SMILES [NH4+]
Reaction SMILES (left to right): [NH2+]=CN[C@@H](CC(=O)[O-])C(=O)[O-].[H]O[H]>>[H]C(=O)N[C@@H](CC(=O)[O-])C(=O)[O-].[H][N+]([H])([H])[H]
Status: approved, chemically balanced.
Gene Ontology function: GO:0050414 formimidoylaspartate deiminase activity
Cross-references: MetaCyc FORMIMINOASPARTATE-DEIMINASE-RXN; KEGG R03188

Literature: PMID:13449062
